Pathway figure: PDGFRA/EGFR signaling activation and effects on RAS/MAPK pathway
Paper: Dysregulated PDGFR alpha expression and novel somatic mutations in colorectal cancer: association to RAS wild type status and tumor size. Nadia Ben Jemii, et al. J Transl Med. 2020;18:440. PMC7678118, F5
Candidate Homo sapiens genes, from OCR of the figure and alias matching: GLI1, EGF, TGFA, GRB2, SOS1, SRC

Caption: PDGFRα/EGFR signaling activation and effects on RAS/MAPK pathway. SHP2 (PTPN11): Src Homology Region 2-Containing Protein Tyrosine Phosphatase-2; Src: Non-Receptor Tyrosine Kinase; Shc: Src Homology 2 Domain-Containing-Transforming Protein, Grb2: growth factor receptor-bound protein 2, SOS1: Son of sevenless homolog 1, RAS: Rat sarcoma, RAF: rapidly accelerated fibrosarcoma, MEK: mitogen-activated protein kinase kinase, ERK: extracellular signal-regulated kinases, Gli1: GLI Family Zinc Finger 1, EGF: epidermal growth factor, TGFα: transforming growth factor alpha, PDGFAA/AB/BB/CC: platelet derived growth factor AA/AB/BB/CC
